Organism: Idiomarina loihiensis (strain ATCC BAA-735 / DSM 15497 / L2-TR)

Sub-pathway: deamido-NAD(+) from nicotinate D-ribonucleotide
Step 1 of 1: Probable nicotinate-nucleotide adenylyltransferase, gene nadD (IL0950), UniProt Q5QYC8, EC 2.7.7.18
  nicotinate beta-D-ribonucleotide + ATP + H(+) = deamido-NAD(+) + diphosphate [RHEA:22860]
  Evidence for the pathway: by sequence model

Pathway: NAD(+) biosynthesis (cofactor biosynthesis) in Idiomarina loihiensis (strain ATCC BAA-735 / DSM 15497 / L2-TR).
